A biochemical reaction

## Equation
alpha-Carotene + 2 Reduced ferredoxin + H+ + Oxygen <=> Zeinoxanthin + 2 Oxidized ferredoxin + H2O

## Compounds
  H2O (C00001, H2O)
  Oxygen (C00007, O2)
  H+ (C00080, H)
  Reduced ferredoxin (C00138)
  Oxidized ferredoxin (C00139)
  alpha-Carotene (C05433, C40H56)
  Zeinoxanthin (C08590, C40H56O)

## Substrate-product pairs
  alpha-Carotene / Zeinoxanthin (RC00478)

## Pathways
  Carotenoid biosynthesis (map00906)
  Metabolic pathways (map01100)
  Biosynthesis of secondary metabolites (map01110)

## Modules
  Lutein biosynthesis, plants, lycopene => lutein (M01040)

The reaction described above: alpha-carotene,reduced ferredoxin [iron-sulfur] cluster:oxygen 3-oxidoreductase
KEGG reaction R07530

## Enzymes
  beta-carotene 3-hydroxylase (EC 1.14.15.24)
  (EC 1.14.-.-)

## Orthologs
  beta-carotene 3-hydroxylase (crtZ, K15746): Arabidopsis BETA-OHASE_1, BETA-OHASE_2
  beta-ring hydroxylase (LUT5, CYP97A3, K15747): Arabidopsis CYP97A3

## Comment
  beta-carotene hydroxylase(crtR-b)
